MLXIP-MLX transcription factor complex
Type: complex
Organism: Homo sapiens
Identifier: SIGNOR-C711
Members: MLX, MLXIP

Curated causal relations that act on it:
1. MLX (Max-like protein X) is a component of MLXIP-MLX transcription factor complex (complex).
  Evidence (PMID 11073985; Homo sapiens): MondoA preferentially forms heterodimers with Mlx, and this heterocomplex can bind to, and activate transcription from, CACGTG E-boxes when targeted to the nucleus via a heterologous nuclear localization signal.
2. MLXIP (MLX-interacting protein) is a component of MLXIP-MLX transcription factor complex (complex).
  Evidence (PMID 11073985; Homo sapiens): MondoA preferentially forms heterodimers with Mlx, and this heterocomplex can bind to, and activate transcription from, CACGTG E-boxes when targeted to the nucleus via a heterologous nuclear localization signal.